Endothelial cell migration during sprouting angiogenesis
Endothelial cells on the move: dynamics in vascular morphogenesis and disease. Catarina G Fonseca, et al. Vasc Biol. 2020;2(1):H29-H43. PMC7487603, Figure 1

Endothelial cell migration during sprouting angiogenesis. Schematic representation of a sprouting front of a vascular plexus with details of a tip cell (in blue) and stalk cells (in red). VEGF/VEGFR2 and BMP/ALK2/3/BMP2R are critical for activation of RHO GTPases, such as CDC42, that controls actin polymerization through formins, such as FMNL3, regulating filopodia and lamellipodia formation. Moreover, VEGF/VEGFR2 activates serum response factor (SRF)-downstream transcription of genes regulating actin cytoskeleton and migration. ROS levels, inside the tip cell, are also important to activate MST1 that phosphorylate FOXO1. Phosphorylated FOXO1 will enter the EC tip nuclei and promote transcription of polarity and migration-related genes. YAP/TAZ transcription factors are crucial for the activation of CDC42 and for adherens junction’s integrity and stabilization. WNT5A/ROR2 signaling pathway is important for the recruitment of vinculin (VCL) to adherens junctions to enhance intercellular force transmission, fundamental to coordinate collective cell polarity and migration. JBLs and JAILs are important for the migration of ECs and junctional stability. Both these structures use RAC1-mediated activation of ARP2/3 in order to promote actin polymerization and lamellipodia extension. These intricate signaling pathways are crucial for the establishment of EC polarity and migration and the collective cell behavior during sprouting angiogenesis.

Automatic matches of the figure's words to Homo sapiens gene names (unchecked): VEGFA, FMNL3, CDC42, SRF, FOXO1, ROR2, MST1, WNT5A, VCL, CTNNA1, CTNNB1, RAC1
